Reaction: a (7Z)-3-oxotetradec-7-enoyl-[acp] (MNXM10095) + CO2 (MNXM13) + ACP (MNXM740696) = O-[S-(5Z-dodecenoylpantetheine)-4'-phosphoryl]-L-serine residue (MNXM11092) + Malonyl-acyl-carrierprotein- (MNXM731940)
Not balanced or not checked.
Compounds:
- a (7Z)-3-oxotetradec-7-enoyl-[acp] (MNXM10095; metacycM:3-oxo-cis-D7-tetradecenoyl-ACPs), C28H47N3O10PS*2, charge -1, SMILES [*]N[C@@H](COP(=O)([O-])OCC(C)(C)[C@@H](O)C(=O)NCCC(=O)NCCSC(=O)CC(=O)CCC/C=C\CCCCCC)C([*])=O
- CO2 (MNXM13; chebi:16526), CO2, charge 0, SMILES O=C=O
- ACP (MNXM740696; seedM:cpd11493)
- O-[S-(5Z-dodecenoylpantetheine)-4'-phosphoryl]-L-serine residue (MNXM11092; chebi:138414), C26H45N3O9PS*2, charge -1, SMILES [*]N[C@@H](COP(=O)([O-])OCC(C)(C)[C@@H](O)C(=O)NCCC(=O)NCCSC(=O)CCC/C=C\CCCCCC)C([*])=O
- Malonyl-acyl-carrierprotein- (MNXM731940; seedM:cpd11492)

The same reaction in each source database:
- ModelSEED: 2 H+ + Malonyl-acyl-carrierprotein- + Cis-Delta5-dodecenoyl-ACPs = CO2 + ACP + 3-oxo-cis-D7-tetradecenoyl-ACPs

Names: RXN-10654.c; RXN-10654.e; beta-ketoacyl-[acyl-carrier-protein] synthase I
EC numbers: 2.3.1.41 (beta-ketoacyl-[acyl-carrier-protein] synthase I)
Source identifiers: ModelSEED rxn21008, ModelSEED rxn38289
MetaNetX MNXR175791
